Mnat1 (MGI:MGI:106207)
GO-CAM causal activity model. Organism: Mus musculus.

Annotated activities:
- Mnat1 acts causally upstream of or within regulation of DNA-templated transcription [mutant phenotype: PMID 17276355]
- Mnat1 acts causally upstream of or within adult heart development (results in development of heart) [mutant phenotype: PMID 17276355]
- Mnat1 acts causally upstream of or within response to calcium ion (occurs in heart) [mutant phenotype: PMID 17276355]
- Mnat1 acts causally upstream of or within ventricular system development (results in development of heart) [mutant phenotype: PMID 17276355]
- Mnat1 has protein binding; input Cdk7 [physical interaction: PMID 17276355]
- Mnat1 has protein binding; input Ppargc1a [physical interaction: PMID 17276355]
- Mnat1 has protein binding; input Ppargc1b [physical interaction: PMID 17276355]